LYPD6B: pathway-derived functional interactions
Reactome functional interaction network. Organism: Homo sapiens.

LYPD6B is acted on by [catalysis] GPLD1.